Decrease, Cell proliferation leads to Decreased, Eye size
Key event relationship 2405, AOP-Wiki
Upstream event: Decrease, Cell proliferation
Downstream event: Decreased, Eye size

Taxa (evidence): zebrafish (high)
Life stages: Larvae (high)
Sex: Unspecific (high)

Part of:
- Inhibition of Fyna leading to increased mortality via decreased eye size (Microphthalmos) (AOP 399)

Description:
Decrease in proliferation of retinal progenitor cells (RPCs) results in decreased eye size.

Weight of evidence:
Decrease in eye size due to teratogenic insult or genetic abnormalities may result from a number of different mechanisms, including general developmental delay, increased cell death, decreased cell proliferation, or decreased retinal cell differentiation (Stenkamp et al., 2002).

Biological plausibility:
Cell proliferation during retinal development adds volume to the eye, decrease of cell proliferation thus leads to decrease of eye volume.
Some studies showed that changes in different genes lead to decreased eye size:
- In zebrafish Rasl11b is negatively regulated downstream of Sema6A/Plxna2. To achieve rasl11b overexpression 200 pg or 400 pg full-length zebrafish rasl11b mRNA was injected into single-cell embryos. At 48 hpf, overexpression of rasl11b resulted in reduced cell proliferation of RPC and consequently in smaller eyes (Emerson et al., 2017).
- Zebrafish/mouse heterozygous knockouts of rx3 (retinal homeobox gene 3) have an eyeless phenotype (Graw, 2010; Muranishi et al., 2012; Tucker et al., 2001). This gene acts upstream of or within animal organ development and cell fate specification and is critical for survival of progenitor cells during eye morphogenesis (Kennedy et al., 2004).
- In mice Vsx2 gene is involved in neural retina development. Mice with impaired Vsx2 production have a small eye phenotype due to decreased proliferation of RPCs (Burmeister et al., 1996; Zagozewski et al., 2014).

Empirical evidence:
No data.

Uncertainties and inconsistencies:
No data.

Known modulating factors:
No data.

Quantitative understanding:
No data.

Response-response relationship:
No data.

Time scale:
The period from 16 to 36 hr post fertilization (hpf) comprises two phases; during the first (16–27 hpf) the optic vesicle becomes the eye cup, and during the second (27–36 hpf) the eye cup begins to differentiate into the neural retina and pigmented epithelium. All cells in the eye primordium are proliferative prior to 28 hpf, and the length of the cell cycle has been estimated to be 10 hr at 24–28 hpf (Li, Hu, et al., 2000).

Feedback loops:
No data.

Taxonomic applicability:
Evidence was provided for Zebrafish (Emerson et al., 2017; Harding et al., 2021; Kashyap et al., 2008; Le et al., 2012), mice (Graw, 2019; Harding et al., 2021), Xenopus (Graw, 2010; Mathers et al., 1997) and humans (Harding & Moosajee, 2019; Verma & Fitzpatrick, 2007; Warburg, 1993).

References:
Burmeister, M., Novak, J., Liang, M. Y., Basu, S., Ploder, L., Hawes, N. L., Vidgen, D., Hoover, F., Goldman, D., Kalnins, V. I., Roderick, T. H., Taylor, B. A., Hankin, M. H., & McInnes, R. R. (1996). Ocular retardation mouse caused by Chx10 homeobox null allele: Impaired retinal progenitor proliferation and bipolar cell differentiation. Nature Genetics, 12(4), 376–384. https://doi.org/10.1038/ng0496-376
Emerson, S. E., St. Clair, R. M., Waldron, A. L., Bruno, S. R., Duong, A., Driscoll, H. E., Ballif, B. A., McFarlane, S., & Ebert, A. M. (2017). Identification of target genes downstream of semaphorin6A/PlexinA2 signaling in zebrafish. Developmental Dynamics, 246(7), 539–549. https://doi.org/10.1002/dvdy.24512
Graw, J. (2010). Eye development. Current Topics in Developmental Biology, 90(C), 343–386. https://doi.org/10.1016/S0070-2153(10)90010-0
Graw, J. (2019). Mouse models for microphthalmia, anophthalmia and cataracts. 138, 1007–1018. https://doi.org/10.1007/s00439-019-01995-w
Harding, P., Lima Cunha, D., & Moosajee, M. (2021). Animal and cellular models of microphthalmia. Ther Adv Rare Dis, 2, 1–34. https://doi.org/10.1177/2633004021997447
Harding, P., & Moosajee, M. (2019). The Molecular Basis of Human Anophthalmia and Microphthalmia. J. Dev. Biol., 7(16). https://doi.org/10.3390/jdb7030016
Kashyap, B., Frederickson, L. C., & Stenkamp, D. L. (2008). Mechanisms for persistent microphthalmia following ethanol exposure during retinal neurogenesis in zebrafish embryos. Visual Neuroscience, 24(3), 409–421. https://doi.org/10.1017/S0952523807070423
Kennedy, B. N., Stearns, G. W., Smyth, V. A., Ramamurthy, V., Van Eeden, F., Ankoudinova, I., Raible, D., Hurley, J. B., & Brockerhoff, S. E. (2004). Zebrafish rx3 and mab21l2 are required during eye morphogenesis. Developmental Biology, 270(2), 336–349. https://doi.org/10.1016/j.ydbio.2004.02.026
Le, H. G., Dowling, J. E., & Cameron, D. J. (2012). Early retinoic acid deprivation in developing zebrafish results in microphthalmia. Visual Neuroscience, 29(4–5), 219–228. https://doi.org/10.1017/S0952523812000296
Li, Z., Hu, M., Ochocinska, M. J., Joseph, N. M., & Easter, S. S. (2000). Modulation of Cell Proliferation in the Embryonic Retina of Zebrafish (Danio rerio). Developmental Dynamics, 219(3), 391–401.
Li, Z., Joseph, N. M., & Easter, S. S. (2000). The Morphogenesis of the Zebrafish Eye, Including a Fate Map of the Optic Vesicle.
Mathers, P. H., Grinberg, A., Mahon, K. A., & Jamrich, M. (1997). The Rx homeobox gene is essential for vertebrate eye development. Nature, 387(6633), 603–607. https://doi.org/10.1038/42475
Muranishi, Y., Terada, K., & Furukawa, T. (2012). An essential role for Rax in retina and neuroendocrine system development. Dev. Growth Differ., 54, 341–348. https://doi.org/10.1111/j.1440-169X.2012.01337.x
Stenkamp, D. L., Frey, R. A., Mallory, D. E., & Shupe, E. E. (2002). Embryonic Retinal Gene Expression in Sonic-You Mutant Zebrafish. Developmental Dynamics, 225, 344–350. https://doi.org/10.1002/dvdy.10165
Tucker, P., Laemle, L., Munson, A., Kanekar, S., Oliver, E. R., Brown, N., Schlecht, H., Vetter, M., & Glaser, T. (2001). The eyeless mouse mutation (ey1) removes an alternative start codon from the Rx/rax homeobox gene. Genesis, 31(1), 43–53. https://doi.org/10.1002/gene.10003
Verma, A. S., & Fitzpatrick, D. R. (2007). Anophthalmia and microphthalmia. Orphanet Journal of Rare Diseases, 2, 47. https://doi.org/10.1186/1750-1172-2-47
Warburg, M. (1993). Classification of microphthalmos and coloboma. Journal of Medical Genetics, 30(8), 664–669. https://doi.org/10.1136/jmg.30.8.664
Zagozewski, J. L., Zhang, Q., & Eisenstat, D. D. (2014). Genetic regulation of vertebrate eye development. Clinical Genetics, 86(5), 453–460. https://doi.org/10.1111/cge.12493
ZFIN Gene: vsx2. (n.d.). Retrieved March 27, 2021, from http://zfin.org/ZDB-GENE-001222-1